BABAM2: pathway-derived functional interactions
Reactome functional interaction network. Organism: Homo sapiens.

BABAM2 acts on [catalysis, shared input] SUMO2, UBE2I.
BABAM2 is acted on by [catalysis, same complex, shared input] CHEK2.
BABAM2 is acted on by [catalysis] RNF4.
BABAM2 is functionally linked, without direction, to [same complex, shared input] ABRAXAS1, ATM, BABAM1, BARD1, BRCA1, BRCC3, H2AX, H3-4, H4C1, HERC2, KAT5, MDC1, MRE11, NBN, NSD2, PIAS4, RAD50, RNF168, RNF8, TP53BP1, UBE2N, UBE2V2, UIMC1.
BABAM2 is functionally linked, without direction, to [same complex] ABRAXAS2, NLRP3.
BABAM2 is functionally linked, without direction, to [shared input] PAXIP1, RIF1, RPS27A, UBA52, UBB, UBC.